Oxidative phosphorylation in Thermus thermophilus (strain ATCC 27634 / DSM 579 / HB8)

Class: Energy metabolism

Member: Cytochrome c oxidase polypeptide I+III, gene caaA (TTHA0312), UniProt P98005, EC 7.1.1.9
  4 Fe(II)-[cytochrome c] + O2 + 8 H(+)(in) = 4 Fe(III)-[cytochrome c] + 2 H2O + 4 H(+)(out) [RHEA:11436]
  Cofactors: Cu(2+), heme
  Location: Cell membrane; Multi-pass membrane protein
  Function: Cytochrome c oxidase is the component of the respiratory chain that catalyzes the reduction of oxygen to water. Subunits 1-3 form the functional core of the enzyme complex. Co I is the catalytic subunit of the enzyme. Electrons originating in cytochrome c are transferred via the copper A center of subunit 2 and heme a of subunit 1 to the bimetallic center formed by heme a3 and copper B. This cytochrome c oxidase shows proton pump activity across the membrane in addition to the electron transfer.
Member: Cytochrome c oxidase subunit 1, gene cbaA (TTHA1135), UniProt Q5SJ79, EC 7.1.1.9
  4 Fe(II)-[cytochrome c] + O2 + 8 H(+)(in) = 4 Fe(III)-[cytochrome c] + 2 H2O + 4 H(+)(out) [RHEA:11436]
  Cofactors: heme, Cu cation
  Location: Cell membrane; Multi-pass membrane protein
